MNXR153506: Fatty-Acid-Ligase-AMP--mycolic-acid

Reaction: Cyclopropanated methyl hydroxy methoxy meroacid ACP (1 cyclopropane ring) (MNXM7228) + AMP (MNXM728294) = Cyclopropanated methyl hydroxy methoxy meroacid AMP (1 cyclopropane ring) (MNXM7229) + ACP (MNXM740696)
Not balanced or not checked.

The same reaction in each source database:
- ModelSEED rxn10644 (Fatty-Acid-Ligase-AMP--mycolic-acid; FAMPL4; Fatty Acid Ligase AMP (mycolic acid)): AMP + 2 H+ + cyclopropanated methyl hydroxy methoxy meroacid ACP (1 cyclopropane ring) = ACP + cyclopropanated methyl hydroxy methoxy meroacid AMP (1 cyclopropane ring)
